(1R,3R)-chrysanthemoyl CoA (cpd36042) in ModelSEED biochemistry

formula C31H46N7O17P3S, charge -4, mass 913.722; SMILES CC(C)=C[C@@H]1[C@@H](C(=O)SCCNC(=O)CCNC(=O)[C@H](O)C(C)(C)COP(=O)([O-])OP(=O)([O-])OC[C@H]2O[C@@H](n3cnc4c(N)ncnc43)[C@H](O)[C@@H]2OP(=O)([O-])[O-])C1(C)C; InChIKey IOIRXYHMXCHGNR-JRAGNYAJSA-J

Synonyms: (1R,3R)-chrysanthemoyl-CoA; (R,R)-chrysanthemoyl CoA

MetaCyc CPD-14450; ChEBI 143950

Formed in:
- H2O + CoA + Chrysanthemyl diphosphate => PPi + 4 H+ + (1R,3R)-chrysanthemoyl CoA (rxn47839)
- ATP + CoA + Chrysanthemic acid <=> PPi + AMP + (1R,3R)-chrysanthemoyl CoA (rxn60540)
Consumed in:
- (S)-pyrethrolone + (1R,3R)-chrysanthemoyl CoA <=> CoA + Pyrethrin I (rxn41319)
- (1R,3R)-chrysanthemoyl CoA + (Z,S)-jasmololone <=> CoA + Jasmolin I (rxn54924)
- (1R,3R)-chrysanthemoyl CoA + (Z,S)-cinerolone <=> CoA + Cinerin I (rxn54925)